Curated chemical-gene interactions, Comparative Toxicogenomics Database
Organism: Homo sapiens

Effects on cell and tissue processes:
- [Air Pollutants affects regulation of metabolic process] which affects the abundance of the compound, in Serum, Feces (PMID 38123012)

Compound: 9-stearolic acid (MeSH C066014)
